Karen_MoDC_16april2020 (GINsim logical model, repository karenunez/moDC_model_differentiation) (part 1 of 2)

Publication: PMID 8145033

Sallusto and Lazavecchia in 1994 describe for the first time the in vitro protocol for human monocyte to dendritic cell  (moDC) differentiation using granulocyte macrophage colony stimulating factor (CSF2) and interleukin 4 (IL4).

In this work we integrated scientific report knowledge of the signaling cascades that initiated the differentiation process, we also integrated new possible transcriptional regulation result from the analysis of regulatory regions from monocyte, dendritic cells and macrophages as negative control of monocyte to moDC, macrophages results after the stimulation of monocytes with CSF2.


Species
- CSF2: levels 0-1; fixed. Sallusto and Lazavecchia in 1994 describe for the first time the in vitro protocol for human monocyte to dendritic cell  (moDC) differentiation using granulocyte macrophage colony stimulating factor (CSF2) and interleukin 4 (IL4).
- IL4: levels 0-1; fixed. Sallusto and Lazavecchia in 1994 describe for the first time the in vitro protocol for human monocyte to dendritic cell  (moDC) differentiation using granulocyte macrophage colony stimulating factor (CSF2) and interleukin 4 (IL4).
- CSF2R: levels 0-1. PMID:22323450. The GM-CSFR contains 2 distinct subunits, the GM CSF specific-chain (GM CSFR; CD116) and the common receptor, which is shared between the GM CSFR, the IL3 receptor,and the IL5 receptor. Downstream signaling cascades areprimarily induced through interaction of effector proteins with the BetaC subunit. Signaling is initiated by the cytoplasmic tyrosine kinasejanus kinase 2 (JAK2), which then acts on various downstreamproteins.
- IL4R: levels 0-1. PMID: 25159217. The IL4 receptor (IL4R) signals the activation of the Janus kinase 3 (JAK3) STAT6 pathway through its common gamma chain, which leads to the development of immature DCs.
- AhR: levels 0-1. PMID: 23430108. Whereas ERK inhibition upregulated AhR dependent transcriptionin in vitro generated monocyte derived cells (moDCs and Macrophages).  FOXO and AhR autoregulation came from putative TFBS perform with matrix-scan with all the matrixes of every TF in the model.
- AP1: levels 0-1. Macrophage specific H3K4me1 regions were characterized by a distinct motif composition, including GT box, an AP1 like motif, an E box element, the consensus PU.1 motif, a composite CEBP_bZIP element, and a NFKB motif.
- ATF1: levels 0-1. STAT6  is a putative regulation, through the sites found using matrix-scan with the regulatory regions of moDC in this study.
- BATF3: levels 0-1. PMID: 28781277. KLF4 and BATF3 serve as critical transcription factors downstream of IRF8 to induce the differentiation of monocytes and DCs, respectively.  USF1 is a putative regulation, through the sites found using matrix-scan with the regulatory regions of moDC in this study.
- CEBPa: levels 0-1. PMID: 28781277. Conversely, IRF8 blocks the activity of the transcription factor CEBPalfa to suppress the neutrophil differentiation program.   CEBP transcription factors, and CEBPb in particular, have long been implicated in the regulation of monocyte macrophage differentiation, whereas CEBPa appears to be more important for the maturation of granulocytes
- CEBPb: levels 0-1. Macrophage specific H3K4me1 regions were characterized by a distinct motif composition, including GT box, an AP1 like motif, an E box element, the consensus PU.1 motif, a composite CEBP_bZIP element, and a NFKB motif.  CEBP transcription factors, and CEBPb in particular, have long been implicated in the regulation of monocyte macrophage differentiation, whereas CEBPa appears to be more important for the maturation of granulocytes
- FOS: levels 0-1. PMID: 23430108. U0126 treatment significantly reduced the expression of wellknown targets of ERK (FOS, MYC, DUSP6).
- cMYC: levels 0-1. PMID:22323450. PMID: 23430108. U0126 treatment significantly reduced the expression of wellknown targets of ERK (FOS, MYC, DUSP6).
- CREB: levels 0-1. MAPK signaling pathway  Homo sapiens
- ELK4: levels 0-1. MAPK signaling pathway  Homo sapiens
- FOXO1: levels 0-1. PMID:22323450. Activated PKB regulates many targets, including the FOXO transcription factors, the TSC1 TSC2 complex, and the mTOR complex 1 (mTORC1).  KLF4 is a putative regulation, through the sites found using matrix-scan with the regulatory regions of moDC in this study.
- IRF4: levels 0-1. DCs were found to express IRF4 mRNA and protein constitutively, and STAT and NFkB transcription factors play an important role inregulating IRF4 expression in DCs. IRF4 protein bound to a regulatory element in its own promoter, suggesting an autoregulatory loop controlling IRF4 mRNA expression in DCs.  AhR is a putative regulation, through the sites found using matrix-scan with the regulatory regions of moDC in this study.  Monocytes stimulated with IL4 activates IRF4.
- IRF8: levels 0-1. PMID: 29262348. We found a statistically significant enrichment of genes upregulated in the IL4 signature in MOs GMCSF IL4(0-72h) treated with scrambled siRNAs (Figure6I) whereas genes downregulated in the IL4 signature were enriched in MOs GMCSF IL4(0-72h) treated with antiNCOR2 siRNAs (Figure 6J), establishing NCOR2 as a key regulator for IL4 induced MO differentiation.  NCOR2 is a putative negative regulation, through the sites found using matrix-scan with the regulatory regions of moDC in this study.
- KLF4: levels 0-1. PMID: 17762869. PU.1 induced the KLF4 promoter 15 fold.
- MAFB: levels 0-1. PMID: 24070385. Pu.1 in monocytes favors DC development at the expense of a macrophage fate by directly inhibiting expression of the macrophage factor, MafB, suggesting that Pu.1 could be an important decision factor between DC and macrophage commitment.  PMID: 22868453. MafB gene silencing improved the differentiation potential of CD14+ cells into mDCs, increasing the percentage of mDCs by >75%. Furthermore, GATA-1+ and HLA-DR+ mDCs were increased following MafB silencing.   We have shown that the transcription factors MafB and PU.1 induce alternative macrophage or DC fates respectively in my
- NFKB1_RelA: levels 0-1. PMID:22323450. Activation is achieved through the IKK complex, which phosphorylates IkB proteins. These are subsequently ubiquitinated and finally degraded, enablingnuclear translocation of canonical NFkB dimers.
- NFKB2: levels 0-1. PMID:22323450. In the previous section, GM CSF induced activation of STAT5 and canonical NFkB transcription factors increases the intrinsic immunogenicity of the DCs generated
- NR4A1: levels 0-1. MAPK signaling pathway  Homo sapiens
- PRDM1: levels 0-1. PMID: 28930664. PRDM1 silencingsignificantly decreased moDC differentiation, while increasingthe proportion of moMacs (Figure 5D).  IRF4 & KLF4 regulation is due a putative TFBS found with matrix-scan
- PU1: levels 0-2. PMID: 20510871. One study concluded that PU.1 is necessary for all DC development because Sfpi1 homozygotic mutant neonates lacked thymic DCs and were unable to generate DCs in vitro in response to GMCSF.  We have shown that the transcription factors MafB and PU.1 induce alternative macrophage or DC fates respectively in myeloblasts.  IL4 induced threonine phosphorylation  of  PU.1,  which  was  susceptible  to these inhibitors. Because it is known that phosphorylation  of  PU.1  at  serine  148,  located  within  a  casein kinase II consensus motif.
- STAT3: levels 0-2. However, by far the most important negative regulation occurs at the level of receptor mediated STAT3 activation and is conferred by suppressor of cytokine signalling (SOCS) E3 ubiquitin ligases that enable the degradation of cytokine receptor complexes. SOCS proteins are themselves encoded by STAT target genes and thus provide a transcription dependent negative feedback mechanism.  lncDC bound directly to STAT3 in the cytoplasm, which promoted STAT3 phosphorylation on tyrosine705 by preventing STAT3 binding to and dephosphorylation by SHP1.
- STAT5: levels 0-1. PMID:22323450. Of the signaling proteins contributing to GM CSF driven DC development, JAK2 activated STAT5 is the clearest regulator of differentiation.
- STAT6: levels 0-1. The IL4 receptor (IL4R) signals the activation of the Janus kinase 3 (JAK3) STAT6 pathway through its common gamma chain, which leads to the development of immature DCs.
- USF1: levels 0-1. Involvement of USF in myeloid cell differentiation was suggested by Kreider et al  KLF4 is a putative regulation, through the sites found using matrix-scan with the regulatory regions of moDC in this study.
- NCOR2: levels 0-1. AhR and IRF4 regulation is result from the matrix-scan analysis  We identified NCOR2 as a key transcriptional hub linked to IL4 dependent differentiation of MOs.
- JAK2: levels 0-1. PMID:22323450. Src kinases are recruited to BetaC by their SH2 domains that interact with phosphorylated Y612, Y695, and Y750. The STATs are primarily phosphorylated by JAK2, but kinase activity of the Src kinases has also been reported.  PMID: 11694501. In this study, we have shown that PTP1B recognizes TYK2 and JAK2, but not JAK1, and can modulate signaling responses to IFNgamma and IFNalfa
- Src: levels 0-1. PMID:22323450. Src kinases are recruited to BetaC by their SH2 domains that interact with phosphorylated Y612, Y695, and Y750. The STATs are primarily phosphorylated by JAK2, but kinase activity of the Src kinases has also been reported.
- PI3K: levels 0-1. PMID:22323450. Activity of PI3K is promoted by JAK2 mediated phosphorylation of p85
- PIP3: levels 0-1. PI3K functions mainly through the generation of PIP3, an activity counteracted by phosphatases PTEN and SHIP.
- AKT: levels 0-1. PMID:22323450. PIP3 acts as a second messenger, regulating a large variety of downstream targets, including protein kinase B (PKB; also called AKT).  Promotes activation of phosphatidylinositol 3 kinase and of the AKT1 signaling cascade
- PTEN: levels 0-1. MAGI1 contains six PDZ domains, a guanylate kinase, GUK, domain, and two WW domains flanked by two PDZ domains. PTEN binds selectively to the second PDZ domain of MAGI1. PTEN interacted indirectly with beta_catenin by binding the scaffolding protein MAGI1b. scaffolding molecules such as MAGI1b, which was reported to interact with beta catenin  We report the existence of a ternary complex between MEK1, MAGI1, and PTEN, mediating the translocation of PTEN to the membrane and therefore regulating the concentration of PIP3 and AKT activation. Both MEK1 and MAGI1 are necessary for complex formation
- MEK1: levels 0-1. PMID: 23453810. Thus, phosphorylation of MEK1 T292 relays a negative feedback within the ERK pathwayand initiates the deactivation of the PIP3 AKT pathway through the membrane localization of MAGI PTEN, acting as a temporal switch for both cascades. Thus, ERK differentially regulates binding of MEK1 to WW domain containing proteins and may negatively affect survival by promoting the translocation of WOX1 to the mitochondria (Lin et al., 2011) and the membrane recruitment of PTEN in the context of the MEK1/ MAGI1/PTEN complex.
- MAGI1: levels 0-1. PMID: 23453810. Thus, MEK1 is essential for the formation of a complex containing MAGI1 and PTEN and for their membrane translocation upon growth factor stimulation. Mutation of the WW domains of MAGI1, in particular of WW2, strongly reduced MEK1 binding by a WW MAGI1 fragment or by full length MAGI1. We report the existence of a ternary complex between MEK1, MAGI1, and PTEN, mediating the translocation of PTEN to the membrane and therefore regulating the concentration of PIP3 and AKT activation. Both MEK1 and MAGI1 are necessary for complex formation, and PTEN will not bind to one component i
- CLIP1: levels 0-1. mTOR signaling pathway Homo sapiens
- mTORC1: levels 0-1. PMID: 22323450. Activated PKB regulates many targets, including the FOXO transcription factors, the TSC1 TSC2 complex, and the mTOR complex 1 (mTORC1). PMID: 27614799
- SHC_GRB2_mSOS: levels 0-1. PMID:22323450. The principle MAPK pathway activated by the GM CSF receptor is the MEK ERK pathway. Recruitment of mSOS to the SHC GRB2 complex enables mSOS to catalyze RAS activation.
- RAS: levels 0-1. PMID:22323450. The principle MAPK pathway activated by the GM CSF receptor is the MEK ERK pathway. Recruitment of mSOS to the SHC GRB2 complex enables mSOS to catalyze RAS activation. Formation of active GTP bound RAS from inactive GDP bound RAS leads to the successive activation of RAF, MEK, and ERK.
- RAF: levels 0-1. PMID:22323450. The principle MAPK pathway activated by the GM CSF receptor is the MEK ERK pathway. Recruitment of mSOS to the SHC GRB2 complex enables mSOS to catalyze RAS activation. Formation of active GTP bound RAS from inactive GDP bound RAS leads to the successive activation of RAF, MEK, and ERK.
- MEK: levels 0-1. PMID:22323450. The principle MAPK pathway activated by the GM CSF receptor is the MEK ERK pathway. Recruitment of mSOS to the SHC GRB2 complex enables mSOS to catalyze RAS activation. Formation of active GTP bound RAS from inactive GDP bound RAS leads to the successive activation of RAF, MEK, and ERK.  PKB (AKT) promotes activation of the MAP kinase signaling cascade, including activation of MAPK1/ERK2, MAPK3/ERK1 and MAPK8/JNK1
- ERK: levels 0-1. DUSPG Inactivates MAP kinases. Has a specificity for the ERK family.
- JUN: levels 0-1. MAPK signaling pathway  Homo sapiens
- JNK: levels 0-1. MAPK signaling pathway  Homo sapiens
- TAU: levels 0-1. MAPK signaling pathway  Homo sapiens
- CPLA2: levels 0-1. MAPK signaling pathway  Homo sapiens
- FLT3: levels 0-1. PMID: 24070385. Indeed, Pu.1 directly regulated Flt3 expression on DCs and their precursors in a dose-dependent manner.
- GSK3B: levels 0-1. PMID:22323450. Activity of glycogen synthase kinase 3 (GSK3B), which is negatively regulated by AKT dependent phosphorylation,appears required to avoid human monocyte to macrophage differentiationin monocyte derived DC differentiation cultures.
- IKK: levels 0-1. PMID:22323450. GM CSF induced canonical NFkB activation thus appearscrucial to ensure differentiation and survival of DC precursors.
- JAK3: levels 0-1. PMID: 23124025 PMID: 25159217. The IL4 receptor (IL4R) signals the activation of the Janus kinase 3 (JAK3) STAT6 pathway through its common gamma chain, which leads to the development of immature DCs.
- JAK1: levels 0-1. PMID: 27165851. IL4 receptor complexes are deficient of intrinsic kinase activity. Rather, signal transduction is initiated by receptor-associated kinases i.e. a member of JAK family (JAK1, JAK2, JAK3 and TyK2).
- SHP1: levels 0-1. PMID: 28465674. LncDC expression is essential for differentiation of human monocytes into dendritic cells. LncDC promotes STAT3 phosphorylation via inhibiting the action of Src homology region 2 domain containing phosphatase 1 (SHP1)
- CIITA: levels 0-1. PMID:22323450. STAT5 promotes expression of MHC class II transactivatorprotein (CIITA), which is essential for transcriptionalactivity of the MHC class II promoter.
- ITGAX: levels 0-1. Sites found using matrix-scan with the regulatory regions of moDC in this study.  PMID: 28338898. PU.1 transactivates the Itgax promoter via direct binding to the cis element on the gene in DCs and through gene regulation of a partner molecule, IRF4, which transactivates the Itgax gene in a synergistic manner with PU.1.  All 11 subpopulations expressed the moDC markers CD1c, CD226, CD48, and CD11c.  moDC marker accoding with Radford et al 2014
- LnC_DC: levels 0-1. PMID: 28465674 PMID: 24744378 lncDC bound directly to STAT3 in the cytoplasm, which promoted STAT3 phosphorylation on tyrosine705 by preventing STAT3 binding to and dephosphorylation by SHP1. PU.1 directs lncDC expression in human cDCs
- IL4_gene: levels 0-1
- DUOX1: levels 0-1. We observed very specific demethylationin DC differentiation at a CpG site in thegene bodies of DUOX1, an oxidase involved in the antimicrobial mediated response, and the signallingreceptor SLAMF1
- SLAMF1: levels 0-1. We observed very specific demethylationin DC differentiation at a CpG site in thegene bodies of DUOX1, an oxidase involved in the antimicrobial mediated response, and the signallingreceptor SLAMF1
- MAOA: levels 0-1. PMID: 23124025. IL4 can use only the IL4Ralpha,Jak1,Stat3,Stat6 cascade to regulate the expression of some critical inflammatory genes, including ALOX15, monoamine oxidase A (MAOA), and the scavenger receptor CD36.  PMID: 29262348. We found a statistically significant enrichment of genes upregulated in the IL4 signature in MOs GMCSF IL4(0-72h) treated with scrambled siRNAs (Figure6I) whereas genes downregulated in the IL4 signature were enriched in MOs GMCSF IL4(0-72h) treated with antiNCOR2 siRNAs (Figure 6J), establishing NCOR2 as a key regulator for IL4 induced MO differentiation.
- HLA_DR: levels 0-1. PMID: 22323450. STAT5 promotes expression of MHC class II transactivatorprotein (CIITA), which is essential for transcriptionalactivity of the MHC class II promoter. PMID: 28465674
- ALOX15: levels 0-1. PMID: 16540365. IL4 can use only the IL4Ralpha,Jak1,Stat3,Stat6 cascade to regulate the expression of some critical inflammatory genes, including ALOX15, monoamine oxidase A (MAOA), and the scavenger receptor CD36.
- TIMP3: levels 0-1. TIMP3 are used to demonstrate the unique regulation of these gene by IL4
- DUSP6: levels 0-1. PMID: 23430108. U0126 treatment significantly reduced the expression of wellknown targets of ERK (FOS, MYC, DUSP6).
- CCL2: levels 0-1. Sites found using matrix-scan with the regulatory regions of moDC in this study.  PMID: 22328945. ERK upregulated CCL2 expression while impairing the expression of DC maturation markers (RUNX3, ITGB7, IDO1). CCL2, a chemokine constitutively produced by immature MDDCs.  monocyte chemoattractant protein 1 (CCL2) have been identified as chemokines/receptors that have an important role in the migration and recruitment of monocytes during the pathogenesis of several inflammatory diseases.  PMID: 23430108. The CCL2 chemokine directs monocyte/macrophage recruitmentinto tissues under resting and infla
- CCL22: levels 0-1. Sites found using matrix-scan with the regulatory regions of moDC in this study.  PMID: 29262348. We found a statistically significant enrichment of genes upregulated in the IL4 signature in MOs GMCSF IL4(0-72h) treated with scrambled siRNAs (Figure6I) whereas genes downregulated in the IL4 signature were enriched in MOs GMCSF IL4(0-72h) treated with antiNCOR2 siRNAs (Figure 6J), establishing NCOR2 as a key regulator for IL4 induced MO differentiation.